lipopolysaccharide, E coli O55-B5 (part 5 of 12)
Mus musculus, Comparative Toxicogenomics Database, MeSH C482199

- [lipopolysaccharide, E coli O55-B5 co-treated with Cannabidiol] results in decreased expression of IL6 mRNA (PMID 30742662)
- [lipopolysaccharide, E coli O55-B5 co-treated with Dronabinol] results in decreased expression of IL6 mRNA (PMID 30742662)
- [lipopolysaccharide, E coli O55-B5 co-treated with Galactosamine] results in increased expression of IL6 mRNA (PMID 24830863)
- [lipopolysaccharide, E coli O55-B5 co-treated with Galactosamine] results in increased expression of IL6 protein (PMID 24830863, 31332890)
- [lipopolysaccharide, E coli O55-B5 co-treated with Phloretin] affects the expression of IL6 mRNA (PMID 32408695)
- [lipopolysaccharide, E coli O55-B5 co-treated with Phlorhizin] affects the expression of IL6 mRNA (PMID 32408695)
- lipopolysaccharide, E coli O55-B5 results in increased expression of and results in increased secretion of IL6 protein (PMID 33706241)
- Metformin inhibits the reaction [lipopolysaccharide, E coli O55-B5 results in increased expression of IL6 protein] (PMID 29859833)
- MIR410 mRNA inhibits the reaction [hesperetin inhibits the reaction [lipopolysaccharide, E coli O55-B5 results in increased expression of IL6 protein]] (PMID 32762101)
- MIR410 mRNA inhibits the reaction [lipopolysaccharide, E coli O55-B5 results in increased expression of IL6 protein] (PMID 32762101)
- neocuproine inhibits the reaction [lipopolysaccharide, E coli O55-B5 results in increased expression of IL6 protein] (PMID 23604539)
- nimbolide inhibits the reaction [lipopolysaccharide, E coli O55-B5 results in increased expression of IL6 mRNA] (PMID 34780724)
- nuciferine inhibits the reaction [lipopolysaccharide, E coli O55-B5 results in increased expression of IL6 protein] (PMID 37734199)
- nuciferine inhibits the reaction [lipopolysaccharide, E coli O55-B5 results in increased secretion of IL6 protein] (PMID 37734199)
- Phloretin inhibits the reaction [[cobaltous chloride co-treated with lipopolysaccharide, E coli O55-B5] results in increased secretion of IL6 protein] (PMID 32408695)
- Resveratrol inhibits the reaction [lipopolysaccharide, E coli O55-B5 results in increased expression of IL6 mRNA] (PMID 24041027, 25651848)
- Resveratrol inhibits the reaction [lipopolysaccharide, E coli O55-B5 results in increased secretion of IL6 protein] (PMID 25651848)
- Rotenone inhibits the reaction [[lipopolysaccharide, E coli O55-B5 co-treated with Galactosamine] results in increased expression of IL6 mRNA] (PMID 24830863)
- Rotenone inhibits the reaction [[lipopolysaccharide, E coli O55-B5 co-treated with Galactosamine] results in increased expression of IL6 protein] (PMID 24830863)
- Synephrine inhibits the reaction [lipopolysaccharide, E coli O55-B5 results in increased expression of IL6 protein] (PMID 24487736)
- tetralin analog inhibits the reaction [lipopolysaccharide, E coli O55-B5 results in increased expression of IL6 protein] (PMID 26731479)
- tetrathiomolybdate inhibits the reaction [lipopolysaccharide, E coli O55-B5 results in increased expression of IL6 mRNA] (PMID 21724870)
- theaflavin-3,3'-digallate inhibits the reaction [lipopolysaccharide, E coli O55-B5 results in increased expression of IL6 mRNA] (PMID 27871911)
- theaflavin-3,3'-digallate inhibits the reaction [lipopolysaccharide, E coli O55-B5 results in increased secretion of IL6 protein] (PMID 27871911)
- tin protoporphyrin IX inhibits the reaction [Resveratrol inhibits the reaction [lipopolysaccharide, E coli O55-B5 results in increased expression of IL6 mRNA]] (PMID 24041027)
- titanium dioxide promotes the reaction [lipopolysaccharide, E coli O55-B5 results in increased secretion of IL6 protein] (PMID 27216632)
- USP25 protein affects the reaction [Chloroquine inhibits the reaction [lipopolysaccharide, E coli O55-B5 results in increased expression of IL6 mRNA]] (PMID 28134560)
- USP25 protein affects the reaction [Chloroquine inhibits the reaction [lipopolysaccharide, E coli O55-B5 results in increased secretion of IL6 protein]] (PMID 28134560)
- Cannabidiol inhibits the reaction [lipopolysaccharide, E coli O55-B5 results in increased degradation of IRAK1 protein] (PMID 19910459)
- [lipopolysaccharide, E coli O55-B5 co-treated with Cannabidiol] results in decreased expression of IRAK3 mRNA (PMID 30742662)
- [trovafloxacin co-treated with lipopolysaccharide, E coli O55-B5] results in increased expression of IRF1 mRNA (PMID 18930950)
- Chloroquine inhibits the reaction [lipopolysaccharide, E coli O55-B5 affects the localization of IRF3 protein] (PMID 28134560)
- USP25 protein affects the reaction [Chloroquine inhibits the reaction [lipopolysaccharide, E coli O55-B5 affects the localization of IRF3 protein]] (PMID 28134560)
- Flavonoids inhibits the reaction [lipopolysaccharide, E coli O55-B5 results in increased expression of ISG15 mRNA] (PMID 36958387)
- [trovafloxacin co-treated with lipopolysaccharide, E coli O55-B5] results in increased expression of ISG20 mRNA (PMID 18930950)
- 4-naphthalene-1-yl-3a,4,5,9b-tetrahydro-3-H-cyclopenta(c)quinoline-8-sulfonic acid amide inhibits the reaction [lipopolysaccharide, E coli O55-B5 results in increased expression of ITGAM mRNA] (PMID 28867753)
- methyllycaconitine inhibits the reaction [4-naphthalene-1-yl-3a,4,5,9b-tetrahydro-3-H-cyclopenta(c)quinoline-8-sulfonic acid amide inhibits the reaction [lipopolysaccharide, E coli O55-B5 results in increased expression of ITGAM mRNA]] (PMID 28867753)
- [trovafloxacin co-treated with lipopolysaccharide, E coli O55-B5] results in increased expression of IVNS1ABP mRNA (PMID 18930950)
- Decitabine inhibits the reaction [lipopolysaccharide, E coli O55-B5 results in increased phosphorylation of JAK2 protein] (PMID 24440346)
- lipopolysaccharide, E coli O55-B5 results in decreased expression of and results in decreased phosphorylation of JAK2 protein (PMID 37671635)
- MW167 inhibits the reaction [lipopolysaccharide, E coli O55-B5 results in decreased expression of and results in decreased phosphorylation of JAK2 protein] (PMID 37671635)
- 2-chloro-5-nitrobenzanilide inhibits the reaction [ligustilide inhibits the reaction [lipopolysaccharide, E coli O55-B5 results in increased phosphorylation of and affects the localization of JUN protein]] (PMID 33130971)
- 4-hydroxybenzoic acid inhibits the reaction [lipopolysaccharide, E coli O55-B5 results in increased phosphorylation of JUN protein] (PMID 39389441)
- Catechin inhibits the reaction [lipopolysaccharide, E coli O55-B5 results in increased expression of and results in increased phosphorylation of JUN protein] (PMID 30453148)
- ligustilide inhibits the reaction [lipopolysaccharide, E coli O55-B5 results in increased phosphorylation of and affects the localization of JUN protein] (PMID 33130971)
- lipopolysaccharide, E coli O55-B5 results in increased expression of and results in increased phosphorylation of JUN protein (PMID 30453148)
- lipopolysaccharide, E coli O55-B5 results in increased phosphorylation of and affects the localization of JUN protein (PMID 33130971)
- Simvastatin promotes the reaction [lipopolysaccharide, E coli O55-B5 results in increased phosphorylation of JUN protein] (PMID 15187114)
- theaflavin-3,3'-digallate inhibits the reaction [lipopolysaccharide, E coli O55-B5 results in increased phosphorylation of JUN protein] (PMID 27871911)
- [trovafloxacin co-treated with lipopolysaccharide, E coli O55-B5] results in increased expression of JUNB mRNA (PMID 18930950)
- KDM6B protein affects the reaction [lipopolysaccharide, E coli O55-B5 results in increased expression of TLR4 mRNA] (PMID 35526564)
- Acetylcysteine inhibits the reaction [lipopolysaccharide, E coli O55-B5 results in increased expression of KEAP1 protein] (PMID 37369159)
- KEAP1 gene mutant form promotes the reaction [lipopolysaccharide, E coli O55-B5 results in increased expression of NQO1 mRNA] (PMID 23906629)
- KEAP1 gene mutant form promotes the reaction [lipopolysaccharide, E coli O55-B5 results in increased expression of TNF mRNA] (PMID 23906629)
- KEAP1 protein affects the reaction [lipopolysaccharide, E coli O55-B5 affects the phosphorylation of and affects the expression of RELA protein] (PMID 23906629)
- lipopolysaccharide, E coli O55-B5 promotes the reaction [KEAP1 gene mutant form results in increased expression of NFE2L2 protein] (PMID 23906629)
- S-allylmercapto-N-acetylcysteine inhibits the reaction [lipopolysaccharide, E coli O55-B5 results in increased expression of KEAP1 protein] (PMID 37369159)
- KL protein inhibits the reaction [Tetrachlorodibenzodioxin promotes the reaction [lipopolysaccharide, E coli O55-B5 results in decreased expression of PDLIM2 protein]] (PMID 29885354)
- KL protein inhibits the reaction [Tetrachlorodibenzodioxin promotes the reaction [lipopolysaccharide, E coli O55-B5 results in increased expression of NLRP3 protein]] (PMID 29885354)
- KL protein inhibits the reaction [Tetrachlorodibenzodioxin promotes the reaction [lipopolysaccharide, E coli O55-B5 results in increased phosphorylation of RELA protein]] (PMID 29885354)
- Tetrachlorodibenzodioxin promotes the reaction [lipopolysaccharide, E coli O55-B5 results in decreased expression of KL protein] (PMID 29885354)
- [lipopolysaccharide, E coli O55-B5 co-treated with Particulate Matter] results in increased expression of LCN2 mRNA (PMID 15522845)
- [lipopolysaccharide, E coli O55-B5 co-treated with Vehicle Emissions] results in increased expression of LCN2 mRNA (PMID 15522845)
- Particulate Matter promotes the reaction [lipopolysaccharide, E coli O55-B5 results in increased expression of LCN2 mRNA] (PMID 15522845)
- Vehicle Emissions promotes the reaction [lipopolysaccharide, E coli O55-B5 results in increased expression of LCN2 mRNA] (PMID 15522845)
- 2-amino-3-(4'-N,N-bis(2-chloroethyl)amino)phenylpropionic acid N-oxide inhibits the reaction [[Formaldehyde co-treated with lipopolysaccharide, E coli O55-B5] results in increased expression of LDHA protein] (PMID 37105513)
- [Formaldehyde co-treated with lipopolysaccharide, E coli O55-B5] results in increased expression of LDHA protein (PMID 37105513)
- tabersonine inhibits the reaction [lipopolysaccharide, E coli O55-B5 results in increased secretion of LDHA protein] (PMID 36627344)
- [trovafloxacin co-treated with lipopolysaccharide, E coli O55-B5] results in decreased expression of LDLR mRNA (PMID 18930950)
- bisphenol A diglycidyl ether affects the reaction [[cobaltous chloride co-treated with lipopolysaccharide, E coli O55-B5 co-treated with Phloretin] results in increased expression of LEP mRNA] (PMID 32408695)
- bisphenol A diglycidyl ether affects the reaction [[lipopolysaccharide, E coli O55-B5 co-treated with Phloretin] affects the expression of LEP mRNA] (PMID 32408695)
- [bisphenol A diglycidyl ether co-treated with lipopolysaccharide, E coli O55-B5] affects the expression of LEP mRNA (PMID 32408695)
- [bisphenol A diglycidyl ether co-treated with lipopolysaccharide, E coli O55-B5 co-treated with Phlorhizin] affects the expression of LEP mRNA (PMID 32408695)
- [cobaltous chloride co-treated with lipopolysaccharide, E coli O55-B5 co-treated with Phloretin] results in increased expression of LEP mRNA (PMID 32408695)
- [cobaltous chloride co-treated with lipopolysaccharide, E coli O55-B5] results in increased secretion of LEP protein (PMID 32408695)
- [lipopolysaccharide, E coli O55-B5 co-treated with Phloretin] affects the expression of LEP mRNA (PMID 32408695)
- Phloretin inhibits the reaction [[cobaltous chloride co-treated with lipopolysaccharide, E coli O55-B5] results in increased secretion of LEP protein] (PMID 32408695)
- LIF protein affects the reaction [Progesterone inhibits the reaction [lipopolysaccharide, E coli O55-B5 results in increased abundance of Nitric Oxide]] (PMID 23409146)
- LIF protein inhibits the reaction [lipopolysaccharide, E coli O55-B5 results in increased abundance of Nitric Oxide] (PMID 23409146)
- [lipopolysaccharide, E coli O55-B5 co-treated with Particulate Matter] results in increased expression of LILRB4 mRNA (PMID 15522845)
- [lipopolysaccharide, E coli O55-B5 co-treated with Vehicle Emissions] results in increased expression of LILRB4 mRNA (PMID 15522845)
- [lipopolysaccharide, E coli O55-B5 co-treated with Particulate Matter] results in increased expression of LITAF mRNA (PMID 15522845)
- [lipopolysaccharide, E coli O55-B5 co-treated with Vehicle Emissions] results in increased expression of LITAF mRNA (PMID 15522845)
- [trovafloxacin co-treated with lipopolysaccharide, E coli O55-B5] results in increased expression of LITAF mRNA (PMID 18930950)
- [lipopolysaccharide, E coli O55-B5 co-treated with Cannabidiol] results in increased expression of LPIN1 mRNA (PMID 30742662)
- [lipopolysaccharide, E coli O55-B5 co-treated with Dronabinol] results in increased expression of LPIN1 mRNA (PMID 30742662)
- [ligustilide co-treated with lipopolysaccharide, E coli O55-B5] results in increased expression of LPL mRNA (PMID 33130971)
- nuciferine inhibits the reaction [lipopolysaccharide, E coli O55-B5 results in increased activity of LPO protein] (PMID 37734199)
- Ethanol promotes the reaction [lipopolysaccharide, E coli O55-B5 results in decreased expression of LRP1 protein] (PMID 33516661)
- 3-(5-(4-(cyclopentyloxy)-2-hydroxybenzoyl)-2-((3-hydroxy-1,2-benzisoxazol-6-yl)methoxy)phenyl)propionic acid affects the reaction [lipopolysaccharide, E coli O55-B5 affects the expression of LY96 mRNA] (PMID 39389441)
- 4-hydroxybenzoic acid affects the reaction [3-(5-(4-(cyclopentyloxy)-2-hydroxybenzoyl)-2-((3-hydroxy-1,2-benzisoxazol-6-yl)methoxy)phenyl)propionic acid affects the reaction [lipopolysaccharide, E coli O55-B5 affects the expression of LY96 mRNA]] (PMID 39389441)
- 4-hydroxybenzoic acid affects the reaction [lipopolysaccharide, E coli O55-B5 affects the expression of LY96 mRNA] (PMID 39389441)
- [lipopolysaccharide, E coli O55-B5 co-treated with Cannabidiol] results in decreased expression of MAFB mRNA (PMID 30742662)
- [lipopolysaccharide, E coli O55-B5 co-treated with Dronabinol] results in decreased expression of MAFB mRNA (PMID 30742662)
- [trovafloxacin co-treated with lipopolysaccharide, E coli O55-B5] results in decreased expression of MANF mRNA (PMID 18930950)
- 3-methyladenine inhibits the reaction [jujuboside A promotes the reaction [lipopolysaccharide, E coli O55-B5 results in increased lipidation of MAP1LC3B protein]] (PMID 36502962)
- jujuboside A promotes the reaction [lipopolysaccharide, E coli O55-B5 results in increased lipidation of MAP1LC3B protein] (PMID 36502962)
- [trovafloxacin co-treated with lipopolysaccharide, E coli O55-B5] results in decreased expression of MAP2K7 mRNA (PMID 18930950)
- [trovafloxacin co-treated with lipopolysaccharide, E coli O55-B5] results in increased expression of MAP3K8 mRNA (PMID 18930950)
- 1-hydroxy-2-naphthoic acid analog inhibits the reaction [lipopolysaccharide, E coli O55-B5 results in increased phosphorylation of MAPK1 protein] (PMID 21667204)
- 2''-galloylhyperin inhibits the reaction [lipopolysaccharide, E coli O55-B5 results in increased phosphorylation of MAPK1 protein] (PMID 30849337)
- 3-oxo-29-noroleana-1,9(11),12-trien-2,20-dicarbonitrile inhibits the reaction [lipopolysaccharide, E coli O55-B5 results in increased phosphorylation of MAPK1 protein] (PMID 23373965)
- (5-formylfuran-2-yl)methyl 4-hydroxy-2-methylenebutanoate inhibits the reaction [lipopolysaccharide, E coli O55-B5 results in increased phosphorylation of MAPK1 protein] (PMID 24021941)
- Chloroquine inhibits the reaction [lipopolysaccharide, E coli O55-B5 results in increased phosphorylation of MAPK1 protein] (PMID 28134560)
- Dexamethasone inhibits the reaction [lipopolysaccharide, E coli O55-B5 results in increased phosphorylation of MAPK1 protein] (PMID 30849337)
- [Galactosamine co-treated with lipopolysaccharide, E coli O55-B5] results in decreased phosphorylation of MAPK1 protein (PMID 28887131)
- Glycyrrhetinic Acid inhibits the reaction [lipopolysaccharide, E coli O55-B5 results in increased phosphorylation of MAPK1 protein] (PMID 23373965)
- Ivermectin inhibits the reaction [lipopolysaccharide, E coli O55-B5 results in increased phosphorylation of MAPK1 protein] (PMID 19168156)
- naringin inhibits the reaction [lipopolysaccharide, E coli O55-B5 results in increased phosphorylation of MAPK1 protein] (PMID 22965302)
- nuciferine inhibits the reaction [lipopolysaccharide, E coli O55-B5 results in increased phosphorylation of MAPK1 protein] (PMID 37734199)
- USP25 protein affects the reaction [Chloroquine inhibits the reaction [lipopolysaccharide, E coli O55-B5 results in increased phosphorylation of MAPK1 protein]] (PMID 28134560)
- Catechin inhibits the reaction [lipopolysaccharide, E coli O55-B5 results in increased phosphorylation of MAPK14 protein] (PMID 30453148)
- 1-hydroxy-2-naphthoic acid analog inhibits the reaction [lipopolysaccharide, E coli O55-B5 results in increased phosphorylation of MAPK3 protein] (PMID 21667204)
- 2''-galloylhyperin inhibits the reaction [lipopolysaccharide, E coli O55-B5 results in increased phosphorylation of MAPK3 protein] (PMID 30849337)
- 3-oxo-29-noroleana-1,9(11),12-trien-2,20-dicarbonitrile inhibits the reaction [lipopolysaccharide, E coli O55-B5 results in increased phosphorylation of MAPK3 protein] (PMID 23373965)
- (5-formylfuran-2-yl)methyl 4-hydroxy-2-methylenebutanoate inhibits the reaction [lipopolysaccharide, E coli O55-B5 results in increased phosphorylation of MAPK3 protein] (PMID 24021941)
- Chloroquine inhibits the reaction [lipopolysaccharide, E coli O55-B5 results in increased phosphorylation of MAPK3 protein] (PMID 28134560)
- Dexamethasone inhibits the reaction [lipopolysaccharide, E coli O55-B5 results in increased phosphorylation of MAPK3 protein] (PMID 30849337)
- [Galactosamine co-treated with lipopolysaccharide, E coli O55-B5] results in decreased phosphorylation of MAPK3 protein (PMID 28887131)
- Glycyrrhetinic Acid inhibits the reaction [lipopolysaccharide, E coli O55-B5 results in increased phosphorylation of MAPK3 protein] (PMID 23373965)
- Ivermectin inhibits the reaction [lipopolysaccharide, E coli O55-B5 results in increased phosphorylation of MAPK3 protein] (PMID 19168156)
- naringin inhibits the reaction [lipopolysaccharide, E coli O55-B5 results in increased phosphorylation of MAPK3 protein] (PMID 22965302)
- nuciferine inhibits the reaction [lipopolysaccharide, E coli O55-B5 results in increased phosphorylation of MAPK3 protein] (PMID 37734199)
- USP25 protein affects the reaction [Chloroquine inhibits the reaction [lipopolysaccharide, E coli O55-B5 results in increased phosphorylation of MAPK3 protein]] (PMID 28134560)
- 1-hydroxy-2-naphthoic acid analog inhibits the reaction [lipopolysaccharide, E coli O55-B5 results in increased phosphorylation of MAPK8 protein] (PMID 21667204)
- 6-methoxyflavone inhibits the reaction [lipopolysaccharide, E coli O55-B5 results in increased phosphorylation of MAPK8 protein] (PMID 35272244)
- Chloroquine inhibits the reaction [lipopolysaccharide, E coli O55-B5 results in increased phosphorylation of MAPK8 protein] (PMID 28134560)
- Folic Acid inhibits the reaction [lipopolysaccharide, E coli O55-B5 results in decreased phosphorylation of MAPK8 protein] (PMID 27738387)
- Ivermectin inhibits the reaction [lipopolysaccharide, E coli O55-B5 results in increased phosphorylation of MAPK8 protein] (PMID 19168156)
- theaflavin-3,3'-digallate inhibits the reaction [lipopolysaccharide, E coli O55-B5 results in increased phosphorylation of MAPK8 protein] (PMID 27871911)
- USP25 protein affects the reaction [Chloroquine inhibits the reaction [lipopolysaccharide, E coli O55-B5 results in increased phosphorylation of MAPK8 protein]] (PMID 28134560)
- 2-(1-carboxy-2-(3-(3,5-dichlorobenzyl)-3H-imidazol-4-yl)ethylamino)-4-methylpentanoic acid inhibits the reaction [[lipoxin A4 co-treated with lipopolysaccharide, E coli O55-B5] results in increased expression of MAS1 mRNA] (PMID 29969931)
- 2-(1-carboxy-2-(3-(3,5-dichlorobenzyl)-3H-imidazol-4-yl)ethylamino)-4-methylpentanoic acid inhibits the reaction [lipoxin A4 inhibits the reaction [lipopolysaccharide, E coli O55-B5 results in decreased expression of MAS1 protein]] (PMID 29969931)
- 7-Ala-angiotensin (1-7) inhibits the reaction [[lipoxin A4 co-treated with lipopolysaccharide, E coli O55-B5] results in increased expression of MAS1 mRNA] (PMID 29969931)
- 7-Ala-angiotensin (1-7) inhibits the reaction [lipoxin A4 inhibits the reaction [lipopolysaccharide, E coli O55-B5 results in decreased expression of MAS1 protein]] (PMID 29969931)
- butyloxycarbonyl-phenylalanyl-leucyl-phenylalanyl-leucyl-phenylalanine inhibits the reaction [[lipoxin A4 co-treated with lipopolysaccharide, E coli O55-B5] results in increased expression of MAS1 mRNA] (PMID 29969931)
- butyloxycarbonyl-phenylalanyl-leucyl-phenylalanyl-leucyl-phenylalanine inhibits the reaction [lipoxin A4 inhibits the reaction [lipopolysaccharide, E coli O55-B5 results in decreased expression of MAS1 protein]] (PMID 29969931)
- [lipoxin A4 co-treated with lipopolysaccharide, E coli O55-B5] results in increased expression of MAS1 mRNA (PMID 29969931)
- lipoxin A4 inhibits the reaction [lipopolysaccharide, E coli O55-B5 results in decreased expression of MAS1 protein] (PMID 29969931)
- [trovafloxacin co-treated with lipopolysaccharide, E coli O55-B5] results in decreased expression of MAVS mRNA (PMID 18930950)
- [lipopolysaccharide, E coli O55-B5 co-treated with Cannabidiol] results in increased expression of MDM2 mRNA (PMID 30742662)
- [trovafloxacin co-treated with lipopolysaccharide, E coli O55-B5] results in increased expression of MDM2 mRNA (PMID 18930950)
- [trovafloxacin co-treated with lipopolysaccharide, E coli O55-B5] results in decreased expression of MED20 mRNA (PMID 18930950)
- [Galactosamine co-treated with lipopolysaccharide, E coli O55-B5] results in decreased expression of MET mRNA (PMID 28887131)
- [Ethanol co-treated with lipopolysaccharide, E coli O55-B5] results in decreased expression of MFSD2A protein (PMID 33516661)
- [lipopolysaccharide, E coli O55-B5 co-treated with Dronabinol] results in increased expression of MIR10B mRNA (PMID 30742662)
- [lipopolysaccharide, E coli O55-B5 co-treated with Cannabidiol] results in increased expression of MIR145A mRNA (PMID 30742662)
- [lipopolysaccharide, E coli O55-B5 co-treated with Dronabinol] results in increased expression of MIR145A mRNA (PMID 30742662)
- Cannabidiol inhibits the reaction [lipopolysaccharide, E coli O55-B5 results in increased expression of MIR146 mRNA] (PMID 30742662)
- Dronabinol inhibits the reaction [lipopolysaccharide, E coli O55-B5 results in increased expression of MIR146 mRNA] (PMID 30742662)
- [lipopolysaccharide, E coli O55-B5 co-treated with Cannabidiol] results in increased expression of MIR146 mRNA (PMID 30742662)
- [lipopolysaccharide, E coli O55-B5 co-treated with Dronabinol] results in increased expression of MIR146 mRNA (PMID 30742662)
- Cannabidiol inhibits the reaction [lipopolysaccharide, E coli O55-B5 results in increased expression of MIR155 mRNA] (PMID 30742662)
- [lipopolysaccharide, E coli O55-B5 co-treated with Dronabinol] results in increased expression of MIR155 mRNA (PMID 30742662)
- [lipopolysaccharide, E coli O55-B5 co-treated with lipopolysaccharide, E coli O55-B5] results in increased expression of MIR155 mRNA (PMID 30742662)
- [lipopolysaccharide, E coli O55-B5 co-treated with Dronabinol] results in increased expression of MIR20A mRNA (PMID 30742662)
- [lipopolysaccharide, E coli O55-B5 co-treated with Cannabidiol] results in increased expression of MIR21A mRNA (PMID 30742662)
- [lipopolysaccharide, E coli O55-B5 co-treated with Dronabinol] results in increased expression of MIR21A mRNA (PMID 30742662)
- [lipopolysaccharide, E coli O55-B5 co-treated with Cannabidiol] results in increased expression of MIR221 mRNA (PMID 30742662)
- [lipopolysaccharide, E coli O55-B5 co-treated with Dronabinol] results in increased expression of MIR221 mRNA (PMID 30742662)
- [lipopolysaccharide, E coli O55-B5 co-treated with Cannabidiol] results in increased expression of MIR222 mRNA (PMID 30742662)
- [lipopolysaccharide, E coli O55-B5 co-treated with Dronabinol] results in increased expression of MIR222 mRNA (PMID 30742662)
- [lipopolysaccharide, E coli O55-B5 co-treated with Cannabidiol] results in decreased expression of MIR25 mRNA (PMID 30742662)
- [lipopolysaccharide, E coli O55-B5 co-treated with Dronabinol] results in increased expression of MIR25 mRNA (PMID 30742662)
- [lipopolysaccharide, E coli O55-B5 co-treated with Dronabinol] results in increased expression of MIR29C mRNA (PMID 30742662)
- [Cannabidiol co-treated with lipopolysaccharide, E coli O55-B5] results in increased expression of MIR34A mRNA (PMID 30742662)
- hesperetin inhibits the reaction [lipopolysaccharide, E coli O55-B5 results in decreased expression of MIR410 mRNA] (PMID 32762101)
- MIR410 mRNA affects the reaction [hesperetin inhibits the reaction [lipopolysaccharide, E coli O55-B5 results in decreased expression of SOX18 protein]] (PMID 32762101)
- MIR410 mRNA inhibits the reaction [hesperetin inhibits the reaction [lipopolysaccharide, E coli O55-B5 results in increased expression of TNF protein]] (PMID 32762101)
- MIR410 mRNA inhibits the reaction [lipopolysaccharide, E coli O55-B5 results in decreased expression of SOX18 protein] (PMID 32762101)
- MIR410 mRNA inhibits the reaction [lipopolysaccharide, E coli O55-B5 results in increased expression of TNF protein] (PMID 32762101)
- MIR410 mRNA results in decreased susceptibility to lipopolysaccharide, E coli O55-B5 (PMID 32762101)
- [lipopolysaccharide, E coli O55-B5 co-treated with Cannabidiol] results in increased expression of MIR449A mRNA (PMID 30742662)
- [lipopolysaccharide, E coli O55-B5 co-treated with Dronabinol] results in increased expression of MIR449A mRNA (PMID 30742662)
- [lipopolysaccharide, E coli O55-B5 co-treated with Dronabinol] results in increased expression of MIR451B mRNA (PMID 30742662)
- [lipopolysaccharide, E coli O55-B5 co-treated with Dronabinol] results in increased expression of MIR5123 mRNA (PMID 30742662)
- [lipopolysaccharide, E coli O55-B5 co-treated with Cannabidiol] results in decreased expression of MIR696 mRNA (PMID 30742662)
- [trovafloxacin co-treated with lipopolysaccharide, E coli O55-B5] results in decreased expression of MLXIPL mRNA (PMID 18930950)
- [trovafloxacin co-treated with lipopolysaccharide, E coli O55-B5] results in increased expression of MMP13 mRNA (PMID 18930950)
- [trovafloxacin co-treated with lipopolysaccharide, E coli O55-B5] results in decreased expression of MOGS mRNA (PMID 18930950)
- 1,7-dimethylxanthine inhibits the reaction [lipopolysaccharide, E coli O55-B5 results in increased expression of MPO protein] (PMID 19962977)
- 2-(1-carboxy-2-(3-(3,5-dichlorobenzyl)-3H-imidazol-4-yl)ethylamino)-4-methylpentanoic acid inhibits the reaction [lipoxin A4 inhibits the reaction [lipopolysaccharide, E coli O55-B5 results in increased activity of MPO protein]] (PMID 29969931)
- (2-(4-(4-isopropoxybenzyl)-phenylamino) imidazoline) inhibits the reaction [ONO 1301 inhibits the reaction [[Galactosamine co-treated with lipopolysaccharide, E coli O55-B5] results in increased expression of MPO protein]] (PMID 28887131)
- 2-chloro-5-nitrobenzanilide inhibits the reaction [geraniol inhibits the reaction [[lipopolysaccharide, E coli O55-B5 co-treated with Galactosamine] results in increased activity of MPO protein]] (PMID 30550845)
- 2''-galloylhyperin inhibits the reaction [lipopolysaccharide, E coli O55-B5 results in increased activity of MPO protein] (PMID 30849337)
- 3-aminobenzamide inhibits the reaction [lipopolysaccharide, E coli O55-B5 results in increased expression of MPO protein] (PMID 19962977)
- 7-Ala-angiotensin (1-7) inhibits the reaction [lipoxin A4 inhibits the reaction [lipopolysaccharide, E coli O55-B5 results in increased activity of MPO protein]] (PMID 29969931)
- beraprost inhibits the reaction [[Galactosamine co-treated with lipopolysaccharide, E coli O55-B5] results in increased expression of MPO protein] (PMID 28887131)
